# SPDEF (SAM pointed domain containing ETS transcription factor)

Organism: Homo sapiens
Source: HTRIdb
Content: experimentally verified transcription factor binding to human genes, grouped by technique and paper

Chromatin Immunoprecipitation, PMID 19340300 (1):
- CDKN2A (cyclin dependent kinase inhibitor 2A)
